Organism: Homo sapiens
Source: CollecTRI2
Regulator class: transcription cofactor
Content: signed links from curated resources and from text mining of abstracts (ExTRI2); counts in brackets are statements of an increase or a decrease

Activated targets (104):
- ACE (angiotensin I converting enzyme): ExTRI2 (2 up, 0 down); PMID 12504823
- ADAMTS1 (ADAM metallopeptidase with thrombospondin type 1 motif 1): ExTRI2; PMID 16936124
- ADM (adrenomedullin): ExTRI2; PMID 23316263
- AGER (advanced glycosylation end-product specific receptor): ExTRI2; PMID 20875828
- AKT1 (AKT serine/threonine kinase 1): ExTRI2 (4 up, 2 down); PMID 16505232, 19211711, 20406951, 16940331, 17261275, 18241357
- ALOX5 (arachidonate 5-lipoxygenase): ExTRI2 (2 up, 0 down); PMID 33561320
- AR (androgen receptor): ExTRI2 (2 up, 0 down); PMID 35087237
- BCL2 (BCL2 apoptosis regulator): ExTRI2 (3 up, 0 down); PMID 22204135, 32711605
- BCL3 (BCL3 transcription coactivator): ExTRI2; PMID 33986607
- CASP3 (caspase 3): ExTRI2 (2 up, 0 down); PMID 18245560, 26893648
- CASP9 (caspase 9): ExTRI2; PMID 26318906
- CCL11 (C-C motif chemokine ligand 11): ExTRI2 (2 up, 0 down); PMID 18714023
- CCL2 (C-C motif chemokine ligand 2): ExTRI2 (3 up, 0 down); PMID 16891764, 18945921, 30247663, 12056801
- CCL5 (C-C motif chemokine ligand 5): ExTRI2 (2 up, 0 down); PMID 32711605
- CCND1 (cyclin D1): ExTRI2 (2 up, 0 down); PMID 17145886, 19182516
- CD5 (CD5 molecule): ExTRI2; PMID 36497487
- CD86 (CD86 molecule): ExTRI2 (9 up, 0 down); PMID 24136171, 27178349, 36113621, 32328699, 26028146
- CDC42 (cell division cycle 42): ExTRI2; PMID 31898356, 24790096
- CDH5 (cadherin 5): ExTRI2 (2 up, 0 down); PMID 5674975, 25927959
- CFTR (CF transmembrane conductance regulator): ExTRI2; PMID 10801269, 16574992
- CORO1A (coronin 1A): ExTRI2; PMID 8732668
- CRP (C-reactive protein): ExTRI2; PMID 19571581
- CTNNB1 (catenin beta 1): ExTRI2; PMID 23593353
- CXCL8 (C-X-C motif chemokine ligand 8): ExTRI2 (2 up, 0 down); PMID 27872094, 27178349, 24136171
- DBH (dopamine beta-hydroxylase): ExTRI2; PMID 9660875
- EFHD2 (EF-hand domain family member D2): ExTRI2 (3 up, 0 down); PMID 28414198, 19693767
- EGR1 (early growth response 1): ExTRI2 (3 up, 1 down); PMID 15173888, 10766820
- ELAVL1 (ELAV like RNA binding protein 1): ExTRI2; PMID 22879735
- FBXO32 (F-box protein 32): ExTRI2; PMID 22586590
- FCER2 (Fc epsilon receptor II): ExTRI2; PMID 36497487
- FN1 (fibronectin 1): ExTRI2 (5 up, 0 down); PMID 19789852, 9886414, 18440851, 10698958, 17259378
- FOS (Fos proto-oncogene, AP-1 transcription factor subunit): ExTRI2 (8 up, 0 down); PMID 15804434, 9574865, 19254279, 8732669, 17762649, 8052650
- FTO (FTO alpha-ketoglutarate dependent dioxygenase): ExTRI2 (2 up, 0 down); PMID 36239013
- GPLD1 (glycosylphosphatidylinositol specific phospholipase D1): ExTRI2 (3 up, 0 down); PMID 8519598, 8626786, 14596936, 11152958
- GSK3B (glycogen synthase kinase 3 beta): ExTRI2 (3 up, 1 down); PMID 20406951, 25256217, 23593353, 21997316, 19839931
- HIF1A (hypoxia inducible factor 1 subunit alpha): ExTRI2; PMID 23562913
- HMOX1 (heme oxygenase 1): ExTRI2 (2 up, 0 down); PMID 25802333
- HSPB2 (heat shock protein family B (small) member 2): ExTRI2; PMID 18167130
- HSPG2 (heparan sulfate proteoglycan 2): ExTRI2; PMID 8519598
- ICAM1 (intercellular adhesion molecule 1): ExTRI2 (5 up, 0 down); PMID 20875828, 16891764, 16894036, 26893648, 16285992
- IKBKB (inhibitor of nuclear factor kappa B kinase subunit beta): ExTRI2 (2 up, 0 down); PMID 23711852
- IL15 (interleukin 15): ExTRI2; PMID 27318153
- IL1B (interleukin 1 beta): ExTRI2; PMID 26944557
- IL2 (interleukin 2): ExTRI2 (13 up, 1 down); PMID 23439007, 15163535, 8258320, 12917261, 28859835, 1577171, 9497487, 21452285 and 4 more
- IL6 (interleukin 6): ExTRI2 (5 up, 0 down); PMID 11478844, 19494314, 30247663, 10688834
- IRF4 (interferon regulatory factor 4): ExTRI2; PMID 18759374
- ITGAX (integrin subunit alpha X): ExTRI2; PMID 23766264
- JAK2 (Janus kinase 2): ExTRI2; PMID 12777386
- KCNE1 (potassium voltage-gated channel subfamily E regulatory subunit 1): ExTRI2; PMID 31785237, 29452158
- KCNJ12 (potassium inwardly rectifying channel subfamily J member 12): ExTRI2; PMID 27214373
- KCNQ1 (potassium voltage-gated channel subfamily Q member 1): ExTRI2; PMID 31785237, 29452158
- LDLR (low density lipoprotein receptor): ExTRI2; PMID 12562867
- LIMK2 (LIM domain kinase 2): ExTRI2; PMID 20044781
- MAPK1 (mitogen-activated protein kinase 1): ExTRI2; PMID 21534868, 12667549
- MAPK6 (mitogen-activated protein kinase 6): ExTRI2 (2 up, 0 down); PMID 8626698
- MAPK9 (mitogen-activated protein kinase 9): ExTRI2 (3 up, 0 down); PMID 9858570
- MARCKS (myristoylated alanine rich protein kinase C substrate): ExTRI2; PMID 19252893
- MDK (midkine): ExTRI2; PMID 12667549
- MMP1 (matrix metallopeptidase 1): ExTRI2; PMID 18503554
- MMP2 (matrix metallopeptidase 2): ExTRI2; PMID 19036858
- MMP9 (matrix metallopeptidase 9): ExTRI2 (3 up, 0 down); PMID 9565574, 26497035, 33760219
- MSR1 (macrophage scavenger receptor 1): ExTRI2; PMID 22687273
- MYC (MYC proto-oncogene, bHLH transcription factor): ExTRI2; PMID 18759374
- MYL2 (myosin light chain 2): ExTRI2; PMID 1531537
- NFATC1 (nuclear factor of activated T cells 1): ExTRI2 (4 up, 0 down); PMID 25256217, 31898356
- NOS2 (nitric oxide synthase 2): ExTRI2 (6 up, 0 down); PMID 29779272, 16631733, 21510893, 19587355, 16432499
- NPPA (natriuretic peptide A): ExTRI2; PMID 1531537
- NPY (neuropeptide Y): ExTRI2; PMID 11707282
- NR3C2 (nuclear receptor subfamily 3 group C member 2): ExTRI2 (2 up, 0 down); PMID 28966330
- OLR1 (oxidized low density lipoprotein receptor 1): ExTRI2 (4 up, 0 down); PMID 25982096, 26498522
- P2RY1 (purinergic receptor P2Y1): ExTRI2; PMID 18177346
- PIK3CG (phosphatidylinositol-4,5-bisphosphate 3-kinase catalytic subunit gamma): ExTRI2 (2 up, 0 down); PMID 23824069, 37417733, 37090531
- PLA2G4A (phospholipase A2 group IVA): ExTRI2 (2 up, 0 down); PMID 9300681, 9884090
- PLAUR (plasminogen activator, urokinase receptor): ExTRI2; PMID 11169951
- PLCB2 (phospholipase C beta 2): ExTRI2; PMID 15322124
- PLD1 (phospholipase D1): ExTRI2; PMID 14596936
- POLD3 (DNA polymerase delta 3, accessory subunit): ExTRI2; PMID 27624939
- PPARG (peroxisome proliferator activated receptor gamma): ExTRI2; PMID 30082750
- PPARGC1A (PPARG coactivator 1 alpha): ExTRI2; PMID 36239013
- PRKCG (protein kinase C gamma): ExTRI2 (2 up, 1 down); PMID 11576950, 16360284, 9202063
- PRRT2 (proline rich transmembrane protein 2): ExTRI2 (2 up, 0 down); PMID 2785241, 9918525
- PTGS2 (prostaglandin-endoperoxide synthase 2): ExTRI2; PMID 37278189
- PTK2 (protein tyrosine kinase 2): ExTRI2; PMID 28755662
- RBCK1 (RANBP2-type and C3HC4-type zinc finger containing 1): ExTRI2; PMID 18303026
- RHOA (ras homolog family member A): ExTRI2 (2 up, 0 down); PMID 16787950, 23963366, 20840471, 21975875
- SAT1 (spermidine/spermine N1-acetyltransferase 1): ExTRI2; PMID 15492267
- SELE (selectin E): ExTRI2; PMID 16285992
- SERPINE1 (serpin family E member 1): ExTRI2 (8 up, 0 down); PMID 15716278, 11169951, 10751199, 10652289, 10102471
- SHC1 (SHC adaptor protein 1): ExTRI2; PMID 26318906, 30484323, 30417389
- SLC6A3 (solute carrier family 6 member 3): ExTRI2 (5 up, 0 down); PMID 23458603, 21994482, 30153408, 19279270, 19098163
- SLC7A7 (solute carrier family 7 member 7): ExTRI2; PMID 21586674
- SLC8A1 (solute carrier family 8 member A1): ExTRI2; PMID 33085045
- SLC9A1 (solute carrier family 9 member A1): ExTRI2 (2 up, 0 down); PMID 24378530, 33406028, 28605830
- SOD2 (superoxide dismutase 2): ExTRI2; PMID 10669635
- SPP1 (secreted phosphoprotein 1): ExTRI2 (3 up, 0 down); PMID 15843473, 16528250, 32711605
- SREBF1 (sterol regulatory element binding transcription factor 1): ExTRI2 (4 up, 0 down); PMID 20179320
- STAT4 (signal transducer and activator of transcription 4): ExTRI2; PMID 32711605
- TGFB1 (transforming growth factor beta 1): ExTRI2 (15 up, 1 down); PMID 11997313, 20875828, 17065350, 12540629, 15716278, 15158370, 17259378, 12408280 and 4 more
- TH (tyrosine hydroxylase): ExTRI2; PMID 9660875
- TNF (tumor necrosis factor): ExTRI2 (4 up, 0 down); PMID 10652289, 26893648, 33085045, 17719638
- TNNI3 (troponin I3, cardiac type): ExTRI2; PMID 15840586
- TYR (tyrosinase): ExTRI2 (14 up, 0 down); PMID 10347209, 20878261, 7685020, 24472179, 8577860, 16411896, 14623273, 15252133 and 1 more
- VCAM1 (vascular cell adhesion molecule 1): ExTRI2 (10 up, 0 down); PMID 24039784, 26008233, 16894036, 25808972, 16285992
- VEGFA (vascular endothelial growth factor A): ExTRI2 (9 up, 2 down); PMID 20599775, 17711990, 17065350, 26501476, 17522264, 32544612, 36046820, 14593497 and 3 more

Repressed targets (39):
- ABCB1 (ATP binding cassette subfamily B member 1): ExTRI2 (1 up, 1 down); PMID 16854530, 25749379
- ABCB4 (ATP binding cassette subfamily B member 4): ExTRI2 (0 up, 4 down); PMID 16854530, 21487415, 20197783
- ALB (albumin): ExTRI2; PMID 17259378
- BAG3 (BAG cochaperone 3): ExTRI2 (0 up, 2 down); PMID 10554649
- BAX (BCL2 associated X, apoptosis regulator): ExTRI2; PMID 22204135
- BTK (Bruton tyrosine kinase): ExTRI2; PMID 11598012
- CCN2 (cellular communication network factor 2): ExTRI2 (1 up, 1 down); PMID 17065350, 17259378
- CERK (ceramide kinase): ExTRI2; PMID 30448345
- CLDN3 (claudin 3): ExTRI2; PMID 23959874
- CLDN5 (claudin 5): ExTRI2; PMID 23959874
- CTBP1 (C-terminal binding protein 1): ExTRI2 (0 up, 2 down); PMID 22210924
- CYP7A1 (cytochrome P450 family 7 subfamily A member 1): ExTRI2 (1 up, 1 down); PMID 21550971, 28210689
- CYP8B1 (cytochrome P450 family 8 subfamily B member 1): ExTRI2 (1 up, 1 down); PMID 21550971, 28210689
- DSC2 (desmocollin 2): ExTRI2 (0 up, 2 down); PMID 26498522
- DSG1 (desmoglein 1): ExTRI2 (0 up, 2 down); PMID 26498522
- EDN1 (endothelin 1): ExTRI2 (1 up, 2 down); PMID 17065350, 23759514
- F2R (coagulation factor II thrombin receptor): ExTRI2 (1 up, 1 down); PMID 9486128
- FGF19 (fibroblast growth factor 19): ExTRI2; PMID 28210689
- FSHR (follicle stimulating hormone receptor): ExTRI2; PMID 10022774
- GCK (glucokinase): ExTRI2; PMID 34622807
- GJA1 (gap junction protein alpha 1): ExTRI2 (1 up, 2 down); PMID 23403203
- GLP1R (glucagon like peptide 1 receptor): ExTRI2 (1 up, 7 down); PMID 25915883, 31807042, 22826029, 26585565
- GLUL (glutamate-ammonia ligase): ExTRI2; PMID 34622807
- IKZF1 (IKAROS family zinc finger 1): ExTRI2; PMID 27214373
- IL2RA (interleukin 2 receptor subunit alpha): ExTRI2 (0 up, 2 down); PMID 20846475
- INS (insulin): ExTRI2; PMID 17950644
- IRS1 (insulin receptor substrate 1): ExTRI2 (1 up, 1 down); PMID 21228767, 18663085, 15473137
- KCNMB1 (potassium calcium-activated channel subfamily M regulatory beta subunit 1): ExTRI2; PMID 22586590
- KCNN4 (potassium calcium-activated channel subfamily N member 4): ExTRI2 (0 up, 2 down); PMID 27214373
- KIR2DL4 (killer cell immunoglobulin like receptor, two Ig domains and long cytoplasmic tail 4): ExTRI2; PMID 27214373
- NOS3 (nitric oxide synthase 3): ExTRI2 (1 up, 4 down); PMID 15140758, 10673261, 16505232, 21383022, 22313801
- NPHS1 (NPHS1 adhesion molecule, nephrin): ExTRI2; PMID 17259378
- PLN (phospholamban): ExTRI2; PMID 22587992
- PRKCA (protein kinase C alpha): ExTRI2 (0 up, 2 down); PMID 30247663
- PRKCZ (protein kinase C zeta): ExTRI2; PMID 17327498, 11375323
- PTAFR (platelet activating factor receptor): ExTRI2; PMID 17609120
- TRPM8 (transient receptor potential cation channel subfamily M member 8): ExTRI2; PMID 32290846
- TXNIP (thioredoxin interacting protein): ExTRI2 (0 up, 2 down); PMID 35863323
- VIM (vimentin): ExTRI2 (3 up, 1 down); PMID 23974215, 32711605

Targets with no sign in the literature, given a positive sign by the database's default rules (22):
- APP (amyloid beta precursor protein): ExTRI2; PMID 10679257
- CD69 (CD69 molecule): ExTRI2; PMID 20846475
- CELF1 (CUGBP Elav-like family member 1): ExTRI2; PMID 27657532
- CHUK (component of inhibitor of nuclear factor kappa B kinase complex): ExTRI2; PMID 12070292
- EGF (epidermal growth factor): ExTRI2; PMID 18945921
- GSK3A (glycogen synthase kinase 3 alpha): ExTRI2; PMID 21534868
- HNF1A (HNF1 homeobox A): ExTRI2; PMID 33539629
- MUC16 (mucin 16, cell surface associated): ExTRI2; PMID 20439112
- MYL12B (myosin light chain 12B): ExTRI2; PMID 23963366
- NFATC2 (nuclear factor of activated T cells 2): ExTRI2; PMID 31898356
- NLK (nemo like kinase): ExTRI2; PMID 31898356
- OCLN (occludin): ExTRI2; PMID 23617822, 23963366, 35576527
- OCSTAMP (osteoclast stimulatory transmembrane protein): ExTRI2; PMID 20882308
- PLAU (plasminogen activator, urokinase): ExTRI2; PMID 17458906
- PRKX (protein kinase cAMP-dependent X-linked catalytic subunit): ExTRI2; PMID 9860982
- RAF1 (Raf-1 proto-oncogene, serine/threonine kinase): ExTRI2; PMID 28210689
- SLC6A9 (solute carrier family 6 member 9): ExTRI2; PMID 21864610
- SSH2 (slingshot protein phosphatase 2): ExTRI2; PMID 25568344
- STIM1 (stromal interaction molecule 1): ExTRI2; PMID 35254656
- SYK (spleen associated tyrosine kinase): ExTRI2; PMID 23960082
- VAMP8 (vesicle associated membrane protein 8): ExTRI2; PMID 27402227
- VDR (vitamin D receptor): ExTRI2; PMID 1656468, 8392065

Regulator: PRKCB (protein kinase C beta)
